A glycan

Properties:
- Mass: 2500.3 (Asn)
- Composition: (Gal)4 (GlcNAc)6 (LFuc)1 (Man)3 (Asn)1

This glycan is (Gal)4 (GlcNAc)6 (LFuc)1 (Man)3 (Asn)1.
KEGG glycan G03865

Cross-references:
- CCSD
- GlyTouCan: G60274JN
- JCGGDB: JCGG-STR020329
